Reaction: NAD+ + 2 L-Cysteine <-> NADH + H+ + L-Cystine (SABIO-RK)
Pathways: Cysteine and methionine metabolism; Metabolic pathways
KEGG Reaction: R00892